CNTNAP1 (contactin associated protein 1)
Signalling relations curated in SPIKE. Organism: Homo sapiens.

Upstream: ATM regulates (effect not stated) CNTNAP1 by phosphorylation. Shelly
Interacts with: CRK [PMID 17474147]; SLK [PMID 17474147]; FYN [PMID 17474147]; GRB2 [PMID 17474147]; AHSA1 [PMID 17474147]; NCK1 [PMID 17474147]; MTTP [PMID 17474147]; ABL1 [PMID 17474147]